Caption: Model proposed to explain the molecular mechanism of action of an enzymatically hydrolyzed animal protein-based biostimulant (Pepton). (A) Experiment 1, plants with large roots exposed to nutrient deficiency, (B) Experiment 2, plants with small roots exposed to suboptimal temperatures. Note that the hormonal pathway (salicylic acid increases) appeared to play a major role in experiment 1 than in experiment 2. (C) Integrated model proposed to explain the increased salicylic acid content. Note that an increased Phe availability provided by Pepton may stimulate diversion of the salicylic acid pathway through PAL instead of ICS. Orange arrows represent biosynthetic pathway steps, green and red arrows represent positive or negative relationships, respectively. Blue arrow represents an increase on the content of aromatic amino acids. Phe, phenylalanine; PAL, phenylalanine ammonia lyase; ICS, isochorismate synthase; CM, chorismate mutase.
Paper: An Enzymatically Hydrolyzed Animal Protein-Based Biostimulant (Pepton) Increases Salicylic Acid and Promotes Growth of Tomato Roots Under Temperature and Nutrient Stress. Andrea Casadesús, et al. Front Plant Sci. 2020;11:953. PMC7342040, F6
Pathway figure: Model proposed to explain the molecular mechanism of action of an enzymatically hydrolyzed animal protein-based biostimulant (Pepton)
